# hsa-miR-4326

Organism: Mus musculus
Source: miRTarBase
Content: experimentally tested microRNA to target interactions; genes are those of the organism named

Weak evidence from HITS-CLIP聽, PMID 24038734 (1):
- Klf6 (Kruppel-like transcription factor 6)
